Source: MetaCyc pathway diagram

Processes:
1. IMP + NAD+ + H2O <=> H+ + NADH + XMP
   catalysed by: IMP dehydrogenase; IMPD 2; GuaB (needs or is activated by Rb+, K+, Cs+, ammonium) (inhibited by 3-deaza-GMP, ribavirin-5'-monophosphate, GMP); inosine-5'-monophosphate dehydrogenase; IMPDH; IMPD 1 (inhibited by mizoribine 5'-monophosphate)
2. XMP + H2O => xanthosine + phosphate
   catalysed by: 5'-NT; cN-II
3. phosphate + xanthosine <=> α-D-ribose-1-phosphate + xanthine
   catalysed by: PpnP; PNP; XapA; purine nucleoside phosphorylase
4. NAD+ + xanthine + H2O <=> urate + NADH + H+
   catalysed by: XD; xanthine dehydrogenase (xanthine dehydrogenase γ subunit, xanthine dehydrogenase β subunit, xanthine dehydrogenase α subunit) (needs or is activated by an iron-sulfur cluster, FAD, MoO2-molybdopterin cofactor, Se0) (inhibited by hydrogen cyanide); putative xanthine dehydrogenase (XdhB, XdhC, XdhA); xanthine oxidoreductase; xanthine oxidase; xanthine dehydrogenase; At4G34890 (inhibited by potassium cyanide, p-hydroxymercuribenzoate, allopurinol); XDH
5. O2 + H2O + urate => hydrogen peroxide + (S)-5-hydroxyisourate
   catalysed by: factor-independent urate hydroxylase (needs or is activated by Cu2+ [peroxisome]) (inhibited by xanthine [peroxisome])
6. (S)-5-hydroxyisourate [outer membrane-bounded periplasmic space] + H2O [outer membrane-bounded periplasmic space] => (S)-2-oxo-4-hydroxy-4-carboxy-5-ureidoimidazoline [outer membrane-bounded periplasmic space] + H+ [outer membrane-bounded periplasmic space]
   catalysed by: HpxT; S-allantoin synthase; YedX; hydroxyisourate hydrolase [peroxisomal matrix]
7. (S)-2-oxo-4-hydroxy-4-carboxy-5-ureidoimidazoline + H+ => CO2 + (S)-(+)-allantoin
   catalysed by: HpxQ (inhibited by allopurinol); S-allantoin synthase

Pathway name: ureide biosynthesis

Identifier: URSIN-PWY
